Pathway: CTP biosynthesis via de novo pathway
Organism: Staphylococcus aureus (strain bovine RF122 / ET3-1)

Class: Pyrimidine metabolism

Sub-pathway: UDP from UMP (UMPK route)
Step 1 of 1: Uridylate kinase, gene pyrH (SAB1120), UniProt Q2YXL0, EC 2.7.4.22
  UMP + ATP = UDP + ADP [RHEA:24400]
  Regulation: Allosterically activated by GTP. Inhibited by UTP.
  Location: Cytoplasm
  Function: Catalyzes the reversible phosphorylation of UMP to UDP.
  Evidence for the pathway: by sequence model

Sub-pathway: CTP from UDP
Step 2 of 2: CTP synthase, gene pyrG (SAB2011c), UniProt Q2YUM6, EC 6.3.4.2
  UTP + L-glutamine + ATP + H2O = CTP + L-glutamate + ADP + phosphate + 2 H(+) [RHEA:26426]
  L-glutamine + H2O = L-glutamate + NH4(+) [RHEA:15889]
  UTP + NH4(+) + ATP = CTP + ADP + phosphate + 2 H(+) [RHEA:16597]
  Regulation: Allosterically activated by GTP, when glutamine is the substrate; GTP has no effect on the reaction when ammonia is the substrate. The allosteric effector GTP functions by stabilizing the protein conformation that binds the tetrahedral intermediate(s) formed during glutamine hydrolysis. Inhibited by the product CTP, via allosteric rather than competitive inhibition.
  Function: Catalyzes the ATP-dependent amination of UTP to CTP with either L-glutamine or ammonia as the source of nitrogen. Regulates intracellular CTP levels through interactions with the four ribonucleotide triphosphates.
  Evidence for the pathway: by sequence model
